EC 1.8.1.7: glutathione-disulfide reductase (BRENDA) (part 15 of 17)
Reaction: 2 glutathione +

Stability:
- 1 mM EDTA is required; Gallus gallus [Erat 2005a]
- active in the presence of imidazole up to 0.8 M, the native enzyme is resistant to digestion by trypsin or chymotrypsin; Ipomoea batatas [Chen 2009]
- complete inactivation after incubation with NADH, reversible by addition of GSSG; Mus musculus [Lopez-Barea 1979]
- complete inactivation after incubation with NADPH, reversible by addition of GSSG; Mus musculus, Spinacia oleracea [Lopez-Barea 1979, Halliwell 1978]
- concentrated solution, stable for years; Mus musculus, Escherichia coli, Homo sapiens, Rattus norvegicus, Sus scrofa, Saccharomyces cerevisiae, Bos taurus, Oryctolagus cuniculus, Penicillium chrysogenum, Spinacia oleracea, Meriones unguiculatus, Allochromatium vinosum, Scombridae, Plasmodium vinckei [Schirmer 1989]
- crystals and amorphous protein obtained by precipitation with ammonium sulfate are stable; Mus musculus, Escherichia coli, Homo sapiens, Rattus norvegicus, Sus scrofa, Saccharomyces cerevisiae, Bos taurus, Oryctolagus cuniculus, Penicillium chrysogenum, Spinacia oleracea, Meriones unguiculatus, Allochromatium vinosum, Scombridae, Plasmodium vinckei [Schirmer 1989]
- dichloroindophenol protects against thermal inactivation at 80°C; Mus musculus [Lopez-Barea 1979]
- dithiothreitol stabilizes; Escherichia coli [Mata 1984]
- FAD, no stabilization against thermal inactivation at 80°C; Mus musculus [Lopez-Barea 1979]
- FAD, stabilizes; Escherichia coli [Mata 1984]
- freezing denaturates; Rattus norvegicus, Bos taurus [Carlberg 1985a]
- glutathione protects against thermal inactivation at 80°C; Mus musculus [Lopez-Barea 1979]
- glutathione stabilizes chloroplast enzymes; Spinacia oleracea [Halliwell 1978]
- glycerol stabilizes; Escherichia coli [Mata 1984]
- GSSG protects against thermal inactivation at 80°C; Mus musculus [Lopez-Barea 1979]
- NADP+ stabilizes; Escherichia coli, Saccharomyces cerevisiae [Mata 1984, Pandey 1997]
- NADP+, stabilizes against thermal inactivation at 80°C; Mus musculus [Lopez-Barea 1979]
- NADPH is not protective against induced inactivation by peroxynitrite; Bos taurus [Francescutti 1996]
- partial inactivation after incubation with ATP; Spinacia oleracea [Wirth 1978]
- pure enzyme heated in presence of bovine serum albumin and 0.020 mM NADPH: loss of activity beyond 30°C, significant reduction even at 0°C; Escherichia coli [Mata 1984]
- repeated freezing and thawing, inactivation; Mus musculus, Escherichia coli, Homo sapiens, Rattus norvegicus, Sus scrofa, Saccharomyces cerevisiae, Bos taurus, Oryctolagus cuniculus, Penicillium chrysogenum, Spinacia oleracea, Meriones unguiculatus, Allochromatium vinosum, Scombridae, Plasmodium vinckei [Schirmer 1989]
- repeated freezing and thawing, no effect; Limnospira maxima [Rendon 1986]
- repeated freezing and thawing, stable; Oryctolagus cuniculus, Allochromatium vinosum [Zanetti 1979, Chung 1975]
- urea, activation from 0.4-0.6 M, inactivation at higher concentration; Limnospira maxima [Rendon 1986]
- urea, quite stable to; Phycomyces blakesleeanus, Oryctolagus cuniculus [Montero 1988, Zanetti 1979]

Storage:
- -18°C, in the dark, 10% glycerol, 5 mM NADP+, for at least 1 year; Escherichia coli [Mata 1984]
- -20°C, 1 year; Limnospira maxima [Rendon 1986]
- -20°C, 2 years; Allochromatium vinosum [Chung 1975]
- -20°C, 2-3 months; Achromobacter starkeyi [Ruiz-Herrera 1968]
- -20°C, 20 mM potassium phosphate, pH 7.5, 1 mM EDTA, 10% glycerol, months; Escherichia coli [Ermler 1991]
- -20°C, pH 6.8, 0.05 M potassium phosphate buffer, indefinitely stable; Saccharomyces cerevisiae [Colman 1971]
- -20°C, several weeks; Euglena gracilis [Shigeoka 1987]
- -20°C, with several freeze-thawing cycles, more than 2 years, stable; Oryctolagus cuniculus [Zanetti 1979]
- -28°C, 50 mM phosphate buffer, a few months; Hemicentrotus pulcherrimus [Ii 1974]
- -70°C, pH 7.0, 1 mM EDTA, 1 mM dithiothreitol, 0.020 mM FAD, 5 mM NADP+; Mus musculus [Lopez-Barea 1979]
- 0-4°C, 1 month, no appreciable effect of freezing and thawing on enzyme activity; Setaria cervi [Arora 2013]
- 0-4°C, crystals in buffer, several months; Homo sapiens [Worthington 1974]
- 0°C, 6 days; Rhodospirillum rubrum [Boll 1969]
- 25°C, in the dark; Anabaena sp. [Serrano 1984]
- 4°C, 50 mM potassium phosphate, pH 7.4, 50% loss of activity after 10 days; Moniezia expansa [McCallum 1995]
- 4°C, activation after storage over days, months or years; Mus musculus, Escherichia coli, Homo sapiens, Rattus norvegicus, Sus scrofa, Saccharomyces cerevisiae, Bos taurus, Oryctolagus cuniculus, Penicillium chrysogenum, Spinacia oleracea, Meriones unguiculatus, Allochromatium vinosum, Scombridae, Plasmodium vinckei [Schirmer 1989]
- 4°C, concentrated purified enzyme, 0.05% NaN3, 50 mM potassium phosphate, pH 7.4, 2 mM EDTA, 150 mM NaCl, 2 mM glutathione, quite stable; Bos taurus [Dringen 2002]
- 4°C, pH 7.5, 50 mM sodium phosphate buffer, 1 mM 2-mercaptoethanol, 1 mM EDTA; Phycomyces blakesleeanus [Montero 1988]
- 4°C, pure enzyme without stabilizers such as glycerol, 8 days, 25% loss of activity; Trachemys scripta [Willmore 2007]
- 4°C, several weeks; Spinacia oleracea [Halliwell 1978]
- concentrated solution, years; Mus musculus, Escherichia coli, Homo sapiens, Rattus norvegicus, Sus scrofa, Saccharomyces cerevisiae, Bos taurus, Oryctolagus cuniculus, Penicillium chrysogenum, Spinacia oleracea, Meriones unguiculatus, Allochromatium vinosum, Scombridae, Plasmodium vinckei [Schirmer 1989]
- in refrigerator, several months; Bos taurus [Carlberg 1981b]

Oxidation stability:
- oxygen promotes enzyme aggregation by oxidation of thiols, that prevent oxidation of the enzyme; Homo sapiens [Worthington 1976]

Crystal structure:
- binding structure of diverse FAD analogues to the apoenzyme; Homo sapiens [Krauth-Siegel 1985]
- dialysis for 72 h against 1000 volumes of deionized water with 1 change; Homo sapiens [Worthington 1974]
- hanging drop method, crystal structure is determined at 2.40 A resolution; Saccharomyces cerevisiae [Yu 2007]
- hanging drop method, form-S grown crystals from salt and form-P grown crystals from PEG-8000, X-ray analysis; Escherichia coli [Ermler 1991]
- hanging drop vapor diffusion method, using 22% (w/v) PEG 3350, 0.1 M HEPES pH 7.2, 0.2 M NaNO3, 5 mM dithiothreitol, or beta-mercaptoethanol; Schistosoma mansoni [Angelucci 2008]
- hanging drop vapour diffusion method; Homo sapiens, Plasmodium falciparum [Bauer 2006]
- hanging-drop method at 22°C, size of crystals varies with ammonium sulfate concentration; Sus scrofa [Boggaram 1979]
- homology modeling based on Trypanosoma brucei TPR protein, PDB ID 2WBA; Cenchrus americanus [Achary 2015]
- molecular asymmetry of crystals from deionized water and from 2 M ammonium sulfate, exact 2fold molecular axis in the dimer, form A-D, three-dimensional structure; Homo sapiens [Schirmer 1989]
- peroxynitrite inactivated enzyme, hanging drop vapour dffusion method, 10 mg/ml protein in 120 mM ammonium sulfate, 100 mM potassium phosphate, pH 7.5, against reservoir solution containing 720 mM ammonium sulfate, 100 mM potassium phosphate, pH 8.0, 30-37°C, 5 days, storage and handling in stabilization solution containing 1 M ammonium sulfate, 100 mM potassium phosphate, pH 8.0, X-ray structure determination and analysis at 1.9 A resolution; Plasmodium falciparum [Savvides 2002]
- purified recombinant strain K1 wild-type enzyme, enzyme is dialyzed against EDTA for 3 h, hanging drop vapour diffusion method, protein solution contains 10 mg/ml protein, mixed with an equal volume of reservoir solution containing 14% w/v PEG monomethylether 550, 70 mM NaCl, 70 mM bicine, pH 8.7-9.0, 20°C, one week, X-ray diffraction structure determination and analysis at 3.0 A resolution, molecular replacement; Plasmodium falciparum [Sarma 2003]
- structure analysis overview, ligand binding, active center; Homo sapiens [Schulz 1978, Gallwitz 1999]
- substrate-binding and structure analysis; Homo sapiens [Stoll 1997]
- trigonal crystals, high internal symmetry; Escherichia coli [Schirmer 1989]

Cloning:
- 2 isoforms: DNA sequence analysis, multiple gene copies; Triticum aestivum [Lascano 2001]
- construction of a genetic library, DNA and amino acid sequence determination and analysis of the enzyme encoding gene, expression in Escherichia coli; Physarum polycephalum [Minami 2003]
- DNA sequence determination, genomic structure; Mus musculus, Homo sapiens [Dringen 2002]
- Escherichia coli gene; Escherichia coli [Scrutton 1987]
- expressed in Escherichia coli; Xanthomonas campestris [Loprasert 2005]
- expressed in Escherichia coli BL21(DE3) cells; Schistosoma mansoni, Arabidopsis thaliana, Oryza sativa [Angelucci 2008, Marty 2009, Wu 2013]
- expressed in Nicotiana tabaccum cultivar Wisconsin 38; Nicotiana tabacum [Ding 2009]
- expressed in NIH-3T3, TM-3, MSC-1, and TM-4 cells; Mus musculus [Park 2009]
- expressed in Saccharomyces cerevisiae; Ipomoea batatas [Chen 2009]
- expressed in Saccharomyces cerevisiae BY4741 cells; Oryza sativa [Kim 2012]
- expression in Escherichai coli; Cenchrus americanus [Achary 2015]
- expression in Escherichia coli; Hordeum vulgare, Colwellia psychrerythraea, Hevea brasiliensis [Bashir 2007, Ji 2015, Deng 2015]
- expression in Escherichia coli BL21; Neospora caninum [Venancio-Brochi 2021]
- expression in Escherichia coli BL21 (DE); Sphingomonas sp. [VuThi 2019]
- expression in Escherichia coli of a His-tagged high-level expression mutant; Anabaena sp. [Jiang 1999]
- expression of strain K1 wild-type and mutant enzymes in Escherichia coli; Plasmodium falciparum [Sarma 2003]
- expression of wild-type and mutant in Escherichia coli, structure modeling; Anabaena sp. [Danielson 1999]
- gene OsGR; Oryza sativa [Tsai 2005]
- in-vitro His-tagged enzyme expression; Escherichia coli [Knapp 2004]
- mutant enzyme glutathione reductase-trypanothine reductase, expression in Escherichia coli; Homo sapiens [Stoll 1997]
- overexpression into Escherichia coli; Psychrobacter sp. ANT206 [Wang 2020]
- overexpression of Saccharomyces cerevisiae Glr1 in Pichia pastoris GS115; Saccharomyces cerevisiae [Yu 2007]
- tissue expression analysis; Mus musculus [Su 2005]
- transient expression of the enzyme's targeting signal sequence fused to the green fluorescent protein, as well as GFP-holoenzyme fusion protein, targets to the chloroplasts only; Pisum sativum [Chew 2003]

Purification:
- 1714fold from liver homogenate, by ammonium sulfate fractionation, affinity chromatography, and gel filtration; Gallus gallus [Erat 2005a]
- 2',5'-ADP agarose affinity chromatography and DEAE Sephadex gel filtration; Setaria cervi [Yadav 2013]
- 2',5'-ADP Sepharose 4B affinity chromatography and DEAE Sepharose column chromatography; Bos taurus [Tandogan 2011]
- 31250fold from erythrocyte hemolysate, by ammonium sulfate fractionation, affinity chromatography, and gel filtration; Bos taurus [Erat 2003]
- 5000fold from brain to homogeneity in several steps, overview; Bos taurus [Dringen 2002]
- 5342fold to homogeneity from erythrocytes by hemolysis, ammonium sulfate fractionation, affinity chromatography, and gel filtration; Homo sapiens [Erat 2005b]
- 647fold to homogeneity from metacystodes by ammonium sulfate fractionation, ion exchange chromatography, affinity chromatography, and gel filtration; Taenia crassiceps [Rendon 2004]
- amino acid sequence analysis; Homo sapiens [Untucht-Grau 1981]
- ammonium sulfate fractionation, 2',5'-ADP Sepharose 4B affinity chromatography and Sephadex G-200 gel filtration; Homo sapiens, Rattus norvegicus [Erat 2006, Erat 2007]
- ammonium sulfate precipitation, 2 ',5'-ADP Sepharose-4B affinity column chromatography and Sephadex G-200 gel filtration; Homo sapiens [Sentuerk 2008]
- ammonium sulfate precipitation, 2',5'-ADP Sepharose 4B column chromatography and Sephadex G-200 gel filtration; Homo sapiens [Senturk 2008, Senturk 2009]
- ammonium sulfate precipitation, 2,5-ADP Sepharose 4B affinity column chromatography, and Sephadex G-200 gel filtration; Homo sapiens [Karaman 2012]
- ammonium sulfate precipitation, DEAE-Sepharose column chromatography, Blue-A Sepharose column chromatography, and 2',5'-ADP-Sepharose column chromatography; Phaeodactylum tricornutum [Arias 2010]
- ammonium sulfate precipitation, ultrafiltration, CM-Sepharose column chromatography, DEAE-Sepharose column chromatography, GSHSepharose affinity column chromatography, and ADP-Sepharose affinity chromatography; Setaria cervi [Arora 2013]
- chloroplast enzyme; Triticum aestivum [Lascano 2001]
- color of the purified enzyme is yellow, and it has an absorption spectrum characteristic of flavoproteins; Colwellia psychrerythraea [Ji 2015]
- enzyme expressed from plasmid, small and large scale; Escherichia coli [Scrutton 1987]
- from erythrocyte; Homo sapiens [Dringen 2002]
- from lens and erythrocytes; Homo sapiens [Harding 1973]
- from temperature hardened and nonhardened strains; Picea rubens [Hausladen 1994]
- heat-denaturation and Sephadex G25 gel filtration, 2',5'-ADP agarose 4B column chromatography, and PBE94 column chromatography; Rattus norvegicus [Can 2010]
- ion exchange chromatography on hydroxylapatite, LKB 8101 isoelectrofocusing column chromatography, Sephacryl S-300 column gel filtration and Matrix Red dye ligand chromatography; Trachemys scripta [Willmore 2007]
- ion exchange column chromatography and gel filtration; Camelus dromedarius [Al-Senaidy 2010]
- large scale; Escherichia coli [Pigiet 1977]
- Mono Q HR 5/5 column chromatography and 2'5'-ADP Sepharose 4B affinity chromatography; Pisum sativum [Romero-Puertas 2006]
- native enzyme from microplasmodia, 968fold in a multistep procedure; Physarum polycephalum [Minami 2003]
- Ni-NTA affinity column chromatography; Ipomoea batatas [Chen 2009]
- Ni-NTA agarose resin column chromatography; Nicotiana tabacum [Ding 2009]
- Ni2+-NTA column chromatography; Arabidopsis thaliana [Marty 2009]
- nickel affinity column chromatography; Xanthomonas campestris, Oryza sativa [Loprasert 2005, Wu 2013]
- partially; Litomosoides carinii, Chlamydomonas reinhardtii [Schirmer 1989, Serrano 1993]
- recombinant His-tagged enzyme from in-vitro expression by nickel chelate affinity chromatography; Escherichia coli [Knapp 2004]
- recombinant mutant from Escherichia coli; Homo sapiens [Stoll 1997]
- to homogeneity from brain; Ovis aries [Dringen 2002]
- via high-level expression of recombinant enzyme in Escherichia coli; Anabaena sp. [Jiang 1999]
- wild-type and recombinant from Escherichia coli; Anabaena sp. [Danielson 1999]

References:
[Schirmer 1989] Schirmer, R.H.; Krauth-Siegel, R.L.; Schulz, G.E. Glutathione reductase (1989), Coenzymes and cofactors, Glutathione, Chem. Biochem. Med. Aspects Pt. A (Dolphin D, Poulson R, Avromonic O, eds. ) John Wiley & Sons, New York, 3, 553-596.
[Colman 1971] Colman, R.F. Glutathione reductase (yeast) (1971), Methods Enzymol., 17, 500-503.
[Carlberg 1985a] Carlberg, I.; Mannervik, B. Glutathione reductase (1985), Methods Enzymol., 113, 484-490.
[Ruiz-Herrera 1968] Ruiz-Herrera, J.; Amezcua-Ortega, R.; Trujillo, A. Purification and properties of a disulfide reductase obtained from Achromobacter starkeyi (1968), J. Biol. Chem., 243, 4083-4088.
[Schulz 1978] Schulz, G.E.; Schirmer, R.H.; Pai, E.F. The three-diemensional structure of glutathione reductase and its substrate complexes at 0.3 nm resolution (1978), Flavins and Flavoproteins (Proc. Int. Symp. , 6th, Meeting, Yagi, K. , Yamano, T. , eds. ), , 557-567.
[Scrutton 1987] Scrutton, N.S.; Berry, A.; Perham, R.N. Purification and characterization of glutathione reductase encoded by a cloned and over-expressed gene in Escherichia coli (1987), Biochem. J., 245, 875-880.
[Montero 1988] Montero, S.; De Arriaga, D.; Soler, J. Purification and characterization of glutathione reductase from mycelium of Phycomyces blakesleeanus (1988), Biochim. Biophys. Acta, 952, 56-66.
[Shigeoka 1987] Shigeoka, S.; Onishi, T.; Nakano, Y.; Kitaoka, S. Characterization and physiological function of glutathione reductase in Euglena gracilis z (1987), Biochem. J., 242, 511-515.
[Boggaram 1979] Boggaram, V.; Brobjer, T.; Larson, K.; Mannervik, B. Purification of glutathione reductase from porcine erythrocytes by the use of affinity chromatography on 2,5-ADP-Sepharose 4B and crystallization of the enzyme (1979), Anal. Biochem., 98, 335-340.
[Harding 1973] Harding, J.J. Affinity chromatography in the purification of glutathione reductase (1973), J. Chromatogr., 77, 191-199.
[Worthington 1974] Worthington, D.J.; Rosemeyer, M.A. Human glutathione reductase: purification of the crystalline enzyme from erythrocytes (1974), Eur. J. Biochem., 48, 167-177.
[Worthington 1976] Worthington, D.J.; Rosemeyer, M.A. Glutathione reductase from human erythrocytes. Catalytic properties and aggregation (1976), Eur. J. Biochem., 67, 231-238.
[Untucht-Grau 1981] Untucht-Grau, R.; Schirmer, R.H.; Schirmer, I.; Krauth-Siegel, R.L. Glutathione reductase from human erythrocytes: amino-acid sequence of the structurally known FAD-binding domain (1981), Eur. J. Biochem., 120, 407-419.
[Krauth-Siegel 1985] Krauth-Siegel, R.L.; Schirmer, R.H.; Ghisla, S. FAD analogues as prosthetic groups of human glutathione reductase. Properties of the modified enzyme species and comparisons with the active site structure (1985), Eur. J. Biochem., 148, 335-344.
[Rendon 1986] Rendon, J.L.; Calcagno, M.; Mendoza-Hernandez, G.; Ondarza, R.N. Purification, properties, and oligomeric structure of glutathione reductase from the cyanobacterium Spirulina maxima (1986), Arch. Biochem. Biophys., 248, 215-223.
[Zanetti 1979] Zanetti, G. Rabbit liver glutathione reductase. Purification and properties (1979), Arch. Biochem. Biophys., 198, 241-246.
[Mata 1984] Mata, A.M.; Pinto, M.C. Purification by affinity chromatography of glutathione reductase (EC 1.6.4.2) from Escherichia coli and characterization of such enzyme (1984), Z. Naturforsch. C, 39, 908-915.
[Ermler 1991] Ermler, U.; Schulz, G.E. The three-dimensional structure of glutathione reductase from Escherichia coli at 3.0 A resolution (1991), Proteins Struct. Funct. Genet., 9, 174-179.
[Serrano 1984] Serrano, A.; Rivas, J.; Losada, M. Purification and properties of glutathione reductase from the cyanobacterium Anabaena sp. strain 7119 (1984), J. Bacteriol., 158, 317-324.
[Carlberg 1981b] Carlberg, I.; Mannervik, B. Purification and characterization of glutathione reductase from calf liver. An improved procedure for affinity chromatography on 2,5-ADP-Sepharose 4B (1981), Anal. Biochem., 116, 531-536.
[Lopez-Barea 1979] Lopez-Barea, J.; Lee, C.Y. Mouse-liver glutathione reductase. Purification, kinetics, and regulation (1979), Eur. J. Biochem., 98, 487-499.
[Wirth 1978] Wirth, E.; Latzko, E. Partial purification and properties of spinach leaf glutathione reductase (1978), Z. Pflanzenphysiol., 89, 69-75.
[Halliwell 1978] Halliwell, B.; Foyer, C.H. Properties and physiological function of a glutathione reductase purified from spinach leaves by affinity chromatography (1978), Planta, 139, 9-17.
[Pigiet 1977] Pigiet, V.P.; Conley, R.R. Purification of thioredoxin, thioredoxin reductase, and glutathione reductase by affinity chromatography (1977), J. Biol. Chem., 252, 6367-6372.
[Chung 1975] Chung, Y.C.; Hurlbert, R.E. Purification and properties of the glutathione reductase of Chromatium vinosum (1975), J. Bacteriol., 123, 203-211.
[Ii 1974] Ii, I.; Sakai, H. Glutathione reductase in the sea urchin egg. I. Purification and general properties (1974), Biochim. Biophys. Acta, 350, 141-150.
[Boll 1969] Boll, M. Glutathione reductase from Rhodospirillum rubrum (1969), Arch. Mikrobiol., 66, 374-388.
[McCallum 1995] McCallum, M.J.; Barrett, J. The purification and properties of glutathione reductase from the cestode Moniezia expansa (1995), Int. J. Biochem. Cell Biol., 27, 393-401.
[Hausladen 1994] Hausladen, A.; Alscher, R.G. Cold-hardiness-specific glutathione reductase isoenzymes in red spruce. Thermal dependence of kinetic parameters and possible regulatory mechanisms (1994), Plant Physiol., 105, 215-223.
[Serrano 1993] Serrano, A.; Llobell, A. Occurrence of two isoforms of glutathione reductase in the green alga Chlamydomonas reinhardtii (1993), Planta, 190, 199-205.
[Pandey 1997] Pandey, A.; Iyengar, L.; Katiyar, S.S. Modification of an essential amino group of glutathione reductase from yeast by pyridoxal 5'-phosphate (1997), J. Enzyme Inhib., 12, 143-154.
[Jiang 1999] Jiang, F.; Mannervik, B. Optimized heterologous expression of glutathione reductase from cyanobacterium Anabaena PCC 7120 and characterization of the recombinant protein (1999), Protein Expr. Purif., 15, 92-98.
[Francescutti 1996] Francescutti, D.; Baldwin, J.; Lee, L.; Mutus, B. Peroxynitrite modification of glutathione reductase: modeling studies and kinetic evidence suggest the modification of tyrosines at the glutathione disulfide binding site (1996), Protein Eng., 9, 189-194.
[Danielson 1999] Danielson, U.H.; Jiang, F.; Hansson, L.O.; Mannervik, B. Probing the kinetic mechanism and coenzyme specificity of glutathione reductase from the Cyanobacterium Anabaena PCC 7120 by redesign of the pyridine-nucleotide-binding site (1999), Biochemistry, 38, 9254-9263.
[Lascano 2001] Lascano, H.R.; Casano, L.M.; Melchiorre, M.N.; Trippi, V.S. Biochemical and molecular characterisation of wheat chloroplastic glutathione reductase (2001), Biol. Plant., 44, 509-516.
[Stoll 1997] Stoll, V.S.; Simpson, S.J.; Krauth-Siegel, R.L.; Walsh, C.T.; Pai, E.F. Glutathione reductase turned into trypanothione reductase: structural analysis of an engineered change in substrate specificity (1997), Biochemistry, 36, 6437-6447.
[Gallwitz 1999] Gallwitz, H.; Bonse, S.; Martinez-Cruz, A.; Schlichting, I.; Schumacher, K.; Krauth-Siegel, R.L. Ajoene is an inhibitor and subversive substrate of human glutathione reductase and Trypanosoma cruzi trypanothione reductase: crystallographic, kinetic, and spectroscopic studies (1999), J. Med. Chem., 42, 364-372.
[Tsai 2005] Tsai, Y.C.; Hong, C.Y.; Liu, L.F.; Kao, C.H. Expression of ascorbate peroxidase and glutathione reductase in roots of rice seedlings in response to NaCl and H2O2 (2005), J. Plant Physiol., 162, 291-299.
[Erat 2005a] Erat, M.; Demir, H.; Sakiroglu, H. Purification of glutathione reductase from chicken liver and investigation of kinetic properties (2005), Appl. Biochem. Biotechnol., 125, 127-138.
[Knapp 2004] Knapp, K.G.; Swartz, J.R. Cell-free production of active E. coli thioredoxin reductase and glutathione reductase (2004), FEBS Lett., 559, 66-70.
[Savvides 2002] Savvides, S.N.; Scheiwein, M.; Bohme, C.C.; Arteel, G.E.; Karplus, P.A.; Becker, K.; Schirmer, R.H. Crystal structure of the antioxidant enzyme glutathione reductase inactivated by peroxynitrite (2002), J. Biol. Chem., 277, 2779-2784.
[Su 2005] Su, D.; Novoselov, S.V.; Sun, Q.A.; Moustafa, M.E.; Zhou, Y.; Oko, R.; Hatfield, D.L.; Gladyshev, V.N. Mammalian selenoprotein thioredoxin/glutathione reductase: roles in disulfide bond formation and sperm maturation (2005), J. Biol. Chem., 280, 26491-26498.
[Erat 2005b] Erat, M.; Sakiroglu, H.; Ciftci, M. Effects of some antibiotics on glutathione reductase activities from human erythrocytes in vitro and from rat erythrocytes in vivo (2005), J. Enzyme Inhib. Med. Chem., 20, 69-74.
[Minami 2003] Minami, Y.; Kohama, T.; Sekimoto, Y.J.; Akasaka, K.; Matsubara, H. Isolation and characterization of glutathione reductase from Physarum polycephalum and stage-specific expression of the enzyme in life-cycle stages with different oxidation-reduction levels (2003), J. Eukaryot. Microbiol., 50, 317-323.
[Sarma 2003] Sarma, G.N.; Savvides, S.N.; Becker, K.; Schirmer, M.; Schirmer, R.H.; Karplus, P.A. Glutathione reductase of the malarial parasite Plasmodium falciparum: crystal structure and inhibitor development (2003), J. Mol. Biol., 328, 893-907.
[Dringen 2002] Dringen, R.; Gutterer, J.M. Glutathione reductase from bovine brain (2002), Methods Enzymol., 348, 281-288.
[Rendon 2004] Rendon, J.L.; del Arenal, I.P.; Guevara-Flores, A.; Uribe, A.; Plancarte, A.; Mendoza-Hernandez, G. Purification, characterization and kinetic properties of the multifunctional thioredoxin-glutathione reductase from Taenia crassiceps metacestode (cysticerci) (2004), Mol. Biochem. Parasitol., 133, 61-69.
[Chew 2003] Chew, O.; Rudhe, C.; Glaser, E.; Whelan, J. Characterization of the targeting signal of dual-targeted pea glutathione reductase (2003), Plant Mol. Biol., 53, 341-356.
[Erat 2003] Erat, M.; Sakiroglu, H.; Ciftci, M. Purification and characterization of glutathione reductase from bovine erythrocytes (2003), Prep. Biochem. Biotechnol., 33, 283-300.
[Loprasert 2005] Loprasert, S.; Whangsuk, W.; Sallabhan, R.; Mongkolsuk, S. The unique glutathione reductase from Xanthomonas campestris: gene expression and enzyme characterization (2005), Biochem. Biophys. Res. Commun., 331, 1324-1330.
[Erat 2006] Erat, M.; Ciftci, M. Effect of melatonin on enzyme activities of glutathione reductase from human erythrocytes in vitro and from rat erythrocytes in vivo (2006), Eur. J. Pharmacol., 537, 59-63.
[Erat 2007] Erat, M.; Ciftci, M.; Gumustekin, K.; Gul, M. Effects of nicotine and vitamin E on glutathione reductase activity in some rat tissues in vivo and in vitro (2007), Eur. J. Pharmacol., 554, 92-97.
[Bauer 2006] Bauer, H.; Fritz-Wolf, K.; Winzer, A.; Kuehner, S.; Little, S.; Yardley, V.; Vezin, H.; Palfey, B.; Schirmer, R.H.; Davioud-Charvet, E. A fluoro analogue of the menadione derivative 6-[2-(3-methyl)-1,4-naphthoquinolyl]hexanoic acid is a suicide substrate of glutathione reductase. Crystal structure of the alkylated human enzyme (2006), J. Am. Chem. Soc., 128, 10784-10794.
[Willmore 2007] Willmore, W.G.; Storey, K.B. Purification and properties of glutathione reductase from liver of the anoxia-tolerant turtle, Trachemys scripta elegans (2007), Mol. Cell. Biochem., 297, 139-149.
[Romero-Puertas 2006] Romero-Puertas, M.C.; Corpas, F.J.; Sandalio, L.M.; Leterrier, M.; Rodriguez-Serrano, M.; Del Rio, L.A.; Palma, J.M. Glutathione reductase from pea leaves: Response to abiotic stress and characterization of the peroxisomal isozyme (2006), New Phytol., 170, 43-52.
[Bashir 2007] Bashir, K.; Nagasaka, S.; Itai, R.N.; Kobayashi, T.; Takahashi, M.; Nakanishi, H.; Mori, S.; Nishizawa, N.K. Expression and enzyme activity of glutathione reductase is upregulated by Fe-deficiency in graminaceous plants (2007), Plant Mol. Biol., 65, 277-284.
[Angelucci 2008] Angelucci, F.; Miele, A.E.; Boumis, G.; Dimastrogiovanni, D.; Brunori, M.; Bellelli, A. Glutathione reductase and thioredoxin reductase at the crossroad: the structure of Schistosoma mansoni thioredoxin glutathione reductase (2008), Proteins, 72, 936-945.
[Yu 2007] Yu, J.; Zhou, C. Crystal structure of glutathione reductase Glr1 from the yeast Saccharomyces cerevisiae (2007), Proteins Struct. Funct. Bioinform., 68, 972-979.
[Park 2009] Park, U.H.; Han, H.S.; Um, E.; An, X.H.; Kim, E.J.; Um, S.J. Redox regulation of transcriptional activity of retinoic acid receptor by thioredoxin glutathione reductase (TGR) (2009), Biochem. Biophys. Res. Commun., 390, 241-246.
[Sentuerk 2008] Sentuerk, M.; Guelcin, I.; Ciftci, M.; Kuefrevioglu, O.I. Dantrolene inhibits human erythrocyte glutathione reductase (2008), Biol. Pharm. Bull., 31, 2036-2039.
[Chen 2009] Chen, C.J.; Huang, C.Y.; Huang, J.K.; Lin, C.Y.; Lin, C.T. Cloning, expression, and purification of a functional glutathione reductase from sweet potato (Ipomoea batatas [L.] Lam): Kinetic studies and characterization (2009), J. Agric. Food Chem., 57, 4403-4408.
[Senturk 2008] Senturk, M.; Kufrevioglu, O.I.; Ciftci, M. Effects of some antibiotics on human erythrocyte glutathione reductase: an in vitro study (2008), J. Enzyme Inhib. Med. Chem., 23, 144-148.
[Senturk 2009] Senturk, M.; Irfan Kufrevioglu, O.; Ciftci, M. Effects of some analgesic anaesthetic drugs on human erythrocyte glutathione reductase: an in vitro study (2009), J. Enzyme Inhib. Med. Chem., 24, 420-424.
[Ding 2009] Ding, S.; Lu, Q.; Zhang, Y.; Yang, Z.; Wen, X.; Zhang, L.; Lu, C. Enhanced sensitivity to oxidative stress in transgenic tobacco plants with decreased glutathione reductase activity leads to a decrease in ascorbate pool and ascorbate redox state (2009), Plant Mol. Biol., 69, 577-592.
[Marty 2009] Marty, L.; Siala, W.; Schwarzlaender, M.; Fricker, M.D.; Wirtz, M.; Sweetlove, L.J.; Meyer, Y.; Meyer, A.J.; Reichheld, J.P.; Hell, R. The NADPH-dependent thioredoxin system constitutes a functional backup for cytosolic glutathione reductase in Arabidopsis (2009), Proc. Natl. Acad. Sci. USA, 106, 9109-9114.
[Arias 2010] Arias, D.G.; Marquez, V.E.; Beccaria, A.J.; Guerrero, S.A.; Iglesias, A.A. Purification and characterization of a glutathione reductase from Phaeodactylum tricornutum (2010), Protist, 161, 91-101.
[Can 2010] Can, B.; Kulaksiz Erkmen, G.; Dalmizrak, O.; Ogus, I.H.; Ozer, N. Purification and characterisation of rat kidney glutathione reductase (2010), Protein J., 29, 250-256.
[Tandogan 2011] Tandogan, B.; Guevenc, A.; Calis, I.; Ulusu, N.N. In vitro effects of compounds isolated from Sideritis brevibracteata on bovine kidney cortex glutathione reductase (2011), Acta Biochim. Pol., 58, 471-475.
[Al-Senaidy 2010] Al-Senaidy, A. Purification and characterization of glutathione reductase from camel (Camelus dromedaries) erythrocytes (2010), Eur. J. Sci. Res., 48, 142-154.
[Karaman 2012] Karaman, M.; Akkemik, E.; Budak, H.; Ciftci, M. In vitro effects of some drugs on human erythrocyte glutathione reductase (2012), J. Enzyme Inhib. Med. Chem., 27, 18-23.
[Kim 2012] Kim, I.S.; Kim, Y.S.; Yoon, H.S. Glutathione reductase from Oryza sativa increases acquired tolerance to abiotic stresses in a genetically modified Saccharomyces cerevisiae strain (2012), J. Microbiol. Biotechnol., 22, 1557-1567.
[Arora 2013] Arora, K.; Ahmad, R.; Srivastava, A. Purification and characterization of glutathione reductase (E.C. 1.8.1.7) from bovine filarial worms Setaria cervi (2013), J. Parasit. Dis., 37, 94-104.
[Yadav 2013] Yadav, S.S.; Srikanth, E.; Singh, N.; Rathaur, S. Identification of GR and TrxR systems in Setaria cervi: Purification and characterization of glutathione reductase (2013), Parasitol. Int., 62, 193-198.
[Wu 2013] Wu, T.M.; Lin, W.R.; Kao, Y.T.; Hsu, Y.T.; Yeh, C.H.; Hong, C.Y.; Kao, C.H. Identification and characterization of a novel chloroplast/mitochondria co-localized glutathione reductase 3 involved in salt stress response in rice (2013), Plant Mol. Biol., 83, 379-390.
[Ji 2015] Ji, M.; Barnwell, C.V.; Grunden, A.M. Characterization of recombinant glutathione reductase from the psychrophilic Antarctic bacterium Colwellia psychrerythraea (2015), Extremophiles, 19, 863-874 .
[Achary 2015] Achary, V.M.; Reddy, C.S.; Pandey, P.; Islam, T.; Kaul, T.; Reddy, M.K. Glutathione reductase a unique enzyme molecular cloning, expression and biochemical characterization from the stress adapted C4 plant, Pennisetum glaucum (L.) R. Br (2015), Mol. Biol. Rep., 42, 947-962 .
[Deng 2015] Deng, Z.; Zhao, M.; Liu, H.; Wang, Y.; Li, D. Molecular cloning, expression profiles and characterization of a glutathione reductase in Hevea brasiliensis (2015), Plant Physiol. Biochem., 96, 53-63 .
[VuThi 2019] VuThi, H.; Jang, S.H.; Lee, C. Cloning and characterization of a thermostable glutathione reductase from a psychrophilic Arctic bacterium Sphingomonas sp. (2019), FEMS Microbiol. Lett., 366, fnz218 .
[Venancio-Brochi 2021] Venancio-Brochi, J.C.; Pereira, L.M.; Calil, F.A.; Teixeira, O.; Baroni, L.; Abreu-Filho, P.G.; Braga, G.U.L.; Nonato, M.C.; Yatsuda, A.P. Glutathione reductase A cytoplasmic antioxidant enzyme and a potential target for phenothiazinium dyes in Neospora caninum (2021), Int. J. Biol. Macromol., 187, 964-975 .
[Wang 2020] Wang, Y.; Wang, Q.; Hou, Y. A new cold-adapted and salt-tolerant glutathione reductase from antarctic psychrophilic bacterium Psychrobacter sp. and its resistance to oxidation (2020), Int. J. Mol. Sci., 21, 420 .